iB21_1397: Tyrosine metabolism
Organism: Escherichia coli BL21(DE3)
1 reaction and 1 gene.

1. 2-oxo-hept-3-ene-1,7-dioate hydratase (OHEDH), EC 4.2.1.-
   2-Oxohept-3-ene-1,7-dioate + H2O → 2,4-Dihydroxyhept-2-enedioate  (cytosol)
   Genes: ybl224